Receptor: MST1R (RON)
Organism: Homo sapiens

Ligands in cell-cell communication lists:
- macrophage stimulating 1 ( MST1 / hepatocyte growth factor-like / HLP): listed by Kirouac 2010